Organism: Homo sapiens
Assembly: Heterodimer

Components:
1. F2 processed chain (Prothrombin, UniProt P00734-PRO_0000028163), 1 copy
2. F2 processed chain (Prothrombin, UniProt P00734-PRO_0000028164), 1 copy

Disease: Congenital factor II deficiency [Orphanet:325]: an inherited bleeding disorder due to reduced activity of factor II (FII, prothrombin) and characterized by mucocutaneous bleeding symptoms.; Ischemic stroke [HP:0002140]: acute neurologic event leading to death of neural tissue of the brain and resulting in loss of motor, sensory and/or cognitive function. Resulting from vascular occlusion, it is considered to be a highly complex disease consisting of a group of heterogeneous disorders with multiple genetic and environmental risk factors.; Thrombophilia [EFO:0009315]: a condition characterized by an abnormally high level of thrombi. Causes include thrombotic thrombocytopenic purpura, disseminated intravascular coagulation, bone marrow disorders, and antiphospholipid antibody syndrome.; Habitual abortion [EFO:1000954]: three or more consecutive spontaneous abortions.
EC: 3.4.21.5
Reactome: R-HSA-156786, R-HSA-140811
PDB structures: 3u69
Evidence: physical interaction evidence used in manual assertion (ECO:0000353); wwpdb:3u69
References: PMID 14982929, PMID 12524220, PMID 22457833

Complex: alpha-thrombin complex
Complex Portal accession: CPX-6222
Also called: Coagulation factor IIa complex; FII complex; Coagulation factor F2 complex; FIIa complex

A serine-type endopeptidase complex of the common blood coagulation pathway. Initiates the terminal stage when fibrinogen is cleaved to fibrin which in turn polymerizes to produce a clot. Cleaves Arg-|-Gly bonds in fibrinogen by limited proteolysis to form fibrin and contributes to the activation of factors Va (CPX-6216), VIIa (CPX-6211), VIIIa (CPX-929), XIa (CPX-6205), XIIa (CPX-4945), XIIIa (CPX-6231). May also activate itself at low levels before factor Xa (CPX-6215) is available. Forms a complex with thrombomodulin that negatively regulates its own activation. Its zymogen form is initially activated by minor proteolysis by factor Xa and then by factor Va-Xa complex (CPX-6221) leading to a positive feedback cycle of factor Va, Xa and thrombin activation. Inhibited by antithrombin (SERPINC1, P01008).

Properties: Does not bind calcium ions directly but prothrombin binding to factors Va and Xa is Ca-dependent.

Gene Ontology: serine-type endopeptidase complex (GO:1905370); zymogen activation (GO:0031638); extracellular space (GO:0005615); blood coagulation, common pathway (GO:0072377); serine-type endopeptidase activity (GO:0004252); proteolysis (GO:0006508)